Pathway figure: Singlet Oxygen, Photodynamic Therapy, and Mechanisms of Cancer Cell Death
Paper: Singlet Oxygen, Photodynamic Therapy, and Mechanisms of Cancer Cell Death. Prabal Singh Maharjan, et al. J Oncol. 2022;2022:7211485. PMC9252714, F6
Automatic matches of the figure's words to Mus musculus gene names (unchecked): Cat, H2, H20

Caption: Activation and inhibition of the HOCl signaling pathway. HOCl signaling is induced in the plasma membrane of the cell. (a) Cancer cells may produce a higher amount of superoxides than normal cells. These superoxides are converted to hydrogen peroxide with the help of superoxide dismutase (SOD). Since hydrogen peroxide is toxic to the cell, the cancer cell produces membrane-bound catalase, which neutralizes the hydrogen peroxide. Hydrogen peroxide plays an essential role in HOCl signaling that causes cell death. (b) Singlet oxygen produced by the photodynamic therapy has been found to inhibit catalase activity, so in the absence of catalase activity, hydrogen peroxide piles up, which triggers peroxidase (POD) to initiate HOCl signaling. The HOCl signaling causes immunogenic modulation that triggers the immune system to eradicate cancer cells.
